Reaction: (+)-exo-beta-Bergamotene + [Reduced NADPH---hemoprotein reductase] + Oxygen <=> (5R)-Hydroxy-(+)-exo-beta-bergamotene + [Oxidized NADPH---hemoprotein reductase] + H2O
KEGG reaction R13118

Equation:
(+)-exo-beta-Bergamotene + [Reduced NADPH---hemoprotein reductase] + Oxygen <=> (5R)-Hydroxy-(+)-exo-beta-bergamotene + [Oxidized NADPH---hemoprotein reductase] + H2O

Compounds:
* H2O (C00001, H2O)
* Oxygen (C00007, O2)
* [Reduced NADPH---hemoprotein reductase] (C03024)
* [Oxidized NADPH---hemoprotein reductase] (C03161)
* (+)-exo-beta-Bergamotene (C22617, C15H24)
* (5R)-Hydroxy-(+)-exo-beta-bergamotene (C22627, C15H24O)

Enzymes:
* 5-dehydro-6-demethoxyfumagillol synthase (EC 1.14.14.184)

Comment:
* the first step of three-step reaction (see R13117, R13118+R13119+R13120)

Cross-references:
* RHEA: 74698
